4-methyl-3-oxo-pentanoyl-ACP (cpd11546) in ModelSEED biochemistry

formula C17H29N2O9PRS, charge -1, mass 469.0

Synonyms: 4-methyl-3-oxopentanoyl-[ACP]

Formed in:
- Malonyl-acyl-carrierprotein- + isobutyryl-ACP <=> CO2 + ACP + 4-methyl-3-oxo-pentanoyl-ACP (rxn05409, EC 2.3.1.0)
- Isobutyryl-CoA + Malonyl-acyl-carrierprotein- <=> CoA + CO2 + H+ + 4-methyl-3-oxo-pentanoyl-ACP (rxn51518)
Consumed in:
- NADPH + H+ + 4-methyl-3-oxo-pentanoyl-ACP <=> NADP + 4-methyl-3-hydroxy-pentanoyl-ACP (rxn05410, EC 1.1.1.0)
- NADPH + H+ + 4-methyl-3-oxo-pentanoyl-ACP <=> NADP + (3R)-hydroxy-4-methylpentanoyl-[ACP] (rxn53827)